MNXR97013: L-cystine/L-glutamate exchanger

Reaction: L-glutamate (MNXM741173) [side 1] + L-cystine (MNXM927) [side 2] = L-glutamate (MNXM741173) [side 2] + L-cystine (MNXM927) [side 1]
Mass and charge balanced. Transport between compartments.
Compounds:
- L-glutamate (MNXM741173; chebi:29985), C5H8NO4, charge -1, SMILES [NH3+][C@@H](CCC(=O)[O-])C(=O)[O-]
- L-cystine (MNXM927; chebi:35491), C6H12N2O4S2, charge 0, SMILES [NH3+][C@@H](CSSC[C@H]([NH3+])C(=O)[O-])C(=O)[O-]

The same reaction in each source database:
- BiGG CYSTGLUex (L-cystine/L-glutamate exchanger): L-Glutamate [extracellular] + L Cystine C6H12N2O4S2 [cytosol] = L-Glutamate [cytosol] + L Cystine C6H12N2O4S2 [extracellular]
- Rhea 70995: L-cystine(out) + L-glutamate(in) = L-cystine(in) + L-glutamate(out)
- ModelSEED rxn27361 (cystine/glutamate antiport; TRANS-RXN-211.ce): L-Glutamate [inside] + Cystine [outside] = L-Glutamate [outside] + Cystine [inside]
- VMH CYSTGLUex: L-glutamate [cytosol] + L-cystine [extracellular] => L-cystine [cytosol] + L-glutamate [extracellular]
